ADP-ribosylation factor-like protein 5B (gene ARL5B, UniProt Q96KC2, HMDBP08314, locus 10p12.31); also called ADP-ribosylation factor-like protein 8

Organism: Homo sapiens
General function: Involved in GTP binding
Specific function: Binds and exchanges GTP and GDP
Domains: Arf (PF00025)

Associated metabolites:
Guanosine triphosphate

Gene Ontology:
Component: cell part; intracellular
Function: nucleotide binding; gtp binding; guanyl ribonucleotide binding; guanyl nucleotide binding; binding; purine nucleotide binding
Process: small gtpase mediated signal transduction; biological regulation; regulation of biological process; intracellular signal transduction; regulation of cellular process; signal transduction

References:
PMID 14702039, PMID 15489334, PMID 12853149